Htr2b (MGI:MGI:109323)
GO-CAM causal activity model. Organism: Mus musculus.

Annotated activities:
- Htr2b has G protein-coupled serotonin receptor activity [sequence orthology: PMID 7582481]
- Htr2b acts causally upstream of or within heart development [mutant phenotype: PMID 10944220]
- Htr2b acts causally upstream of or within phospholipase C-activating serotonin receptor signaling pathway [author statement supported by traceable reference: PMID 10944220]
- Htr2b has serotonin binding [sequence orthology: PMID 7582481]